Regulon: serC regulon
Organism: Silicibacter TM1040
Source: RegPrecise 3
Regulator type: RNA regulatory element
Size: 2 genes in 1 operons
Method: comparative genomics reconstruction; positions are relative to the first gene's start codon
Biological process: Serine biosynthesis
Regulator family: RF00517
Regulog: serC - Rhodobacterales

Regulated operons:
Operon serC-serA
  Element: GGTGGGACACCCCTC... at -51 (score 71.2)
  serC (TM1040_3020): Phosphoserine aminotransferase (EC 2.6.1.52)
  serA (TM1040_3021): D-3-phosphoglycerate dehydrogenase (EC 1.1.1.95)
